(R)-cysteate degradation

Organisms with evidence: Paracoccus pantotrophus NKNCYSA
Source: MetaCyc
The source copy stores no step order; order and directions below are inferred from shared metabolites.

Reaction steps:
1. L-cysteate + 2-oxoglutarate <=> 3-sulfopyruvate + L-glutamate (EC 2.6.1.1; RXN-11737)
   enzyme: cysteate aminotransferase [Methanocaldococcus jannaschii], encoded by serC (MJ0959)
   enzyme: L-cysteate aminotransferase, gene not recorded
   enzyme: cysteate aminotransferase [Methanosarcina acetivorans], encoded by serC (MA_2304); cofactors: pyridoxal 5'-phosphate
2. H+ + 3-sulfopyruvate + NADH <=> (2R)-3-sulfolactate + NAD+ (EC 1.1.1.337; R230-RXN)
   enzyme: (R)-sulfolactate dehydrogenase, gene not recorded
   enzyme: (2R)-3-sulfolactate dehydrogenase [Methanocaldococcus jannaschii], encoded by comC (MJ1425); located in cytosol
3. (2R)-3-sulfolactate => pyruvate + sulfite + H+ (EC 4.4.1.24; RXN-11691)
   enzyme: 3-sulfolactate sulfo-lyase [Paracoccus pantotrophus], encoded by suyA (Q58Y44) + suyB (Q58Y43)
   enzyme: R-sulfolactate sulfo-lyase [Chromohalobacter salexigens], encoded by suyB (Csal_1766) + suyA (Csal_1765)

Genes (4): serC, comC, suyA, suyB

Identifier: PWY-6642
Pathway class: Sulfur Compound Metabolism
Expected taxonomic range: Bacteria
References: PMID 20007648, 9202468, 11830598, 8703197, 10508097, 10376831, 15758220, 3346220, 6330048

Summary:
L-cysteate is a natural product first found in wool, and is an intermediate in cysteine metabolism involved in, for example, the synthesis of taurine in mammals [PMID 3346220]. The compound also serves as a precursor of the cytophagal sulfolipid capnine [PMID 6330048] and is found extracellularly in spiders' webs [Vollrath90].

Cysteate can serve as a sole source of carbon and energy for the aerobic growth of some bacteria [PMID 15758220], as an electron acceptor for several sulfate-reducing bacteria [PMID 8703197, 10508097], as an electron donor for some nitrate-reducing bacteria [PMID 9202468, 10376831], and as the substrate for a fermentation in a sulfate-reducing bacterium [Laue97].

The nitrogen-reducing bacterium Paracoccus pantotrophus NKNCYSA can utilize L-cysteate as a sole source of carbon and energy for growth, with either nitrate or molecular oxygen as terminal electron acceptor [PMID 10376831].

An inducible protein was found in extracts of cysteate-grown cells. The protein was purified and found to be 3-sulfolactate sulfo-lyase (encoded by suyA and suyB), an enzyme that catalyzes the conversion of (2R)-3-sulfolactate to pyruvate and hydrogen sulfite [PMID 15758220].

Unlike the inducible 3-sulfolactate sulfo-lyase, the other two enzymes in this pathway are constitutive. The first reaction is the constitutive transamination of L-cysteate to 3-sulfopyruvate. It is still unclear whether a unique cysteate:2-oxoglutarate aminotransferase is expressed, or whether the reaction is catalyzed by a protein with another function (e.g. aspartate transaminase, EC 2.6.1.1).

The second reaction is an NAD-dependent reduction of 3-sulfopyruvate to (2R)-3-sulfolactate. This enzyme is constitutive as well. At the time of publication, it was not known whether a unique 3-sulfolactate dehydrogenase exists, or a malate dehydrogenase is involved. However, since then a specific L-2-hydroxycarboxylate dehydrogenase (NAD+) / (2R)-3-sulfolactate dehydrogenase, involved in coenzyme M biosynthesis, has been characterized from the archaeon Methanocaldococcus jannaschii [PMID 11830598], and an NADP+-specific enzyme has been described in Chromohalobacter salexigens DSM 3043 [PMID 20007648]. Both enzymes were named ComC (for CoM biosynthesis).
